Caption: Pathway map showing a selection of key metabolites analyzed by µCE-HRMS that track HGSC progression. Metabolites targeted in this study are shown as solid symbols and intermediates connecting the pathways are shown in grey text. Time-resolved serum metabolic trajectories for TKO mice are shown for select metabolites. For time-resolved plots, the x-axis shows the % lifetime, calculated as the ratio of the age of the mouse at a given serum sampling time point compared to the total lifespan of that specific animal. The y-axis shows the fold change calculated as the base 2 logarithm of the abundance in TKO/TKO control samples. Positive values indicate higher serum levels in TKO animals and negative values indicate lower serum levels in TKO animals compared to TKO controls. Error bars represent the standard error of the log2 fold change between TKO and control samples.
Paper: Targeted Microchip Capillary Electrophoresis-Orbitrap Mass Spectrometry Metabolomics to Monitor Ovarian Cancer Progression. Samyukta Sah, et al. Metabolites. 2022 Jun;12(6):532. PMC9230880, F2
Pathway figure: Targeted Microchip Capillary Electrophoresis-Orbitrap Mass Spectrometry Metabolomics to Monitor Ovarian Cancer Progression
